Target: C1orf122
Organism: Homo sapiens
Identifier: Q6ZSJ8
Protein name: Uncharacterized protein C1orf122

Regulation collected from pathway and interaction resources:
AR (Androgen receptor) regulates transcription of C1orf122 [HTRIdb; PMID 20610535]

Intercellular roles and location: intracellular